EC 4.2.1.28, propanediol dehydratase (SABIO-RK enzyme)
Other names: propane-1,2-diol hydro-lyase (propanal-forming); meso-2,3-butanediol dehydrase; diol dehydratase; DL-1,2-propanediol hydro-lyase; diol dehydrase; adenosylcobalamin-dependent diol dehydratase; propanediol dehydrase; coenzyme B12-dependent diol dehydrase; 1,2-propanediol dehydratase; dioldehydratase; propane-1,2-diol hydro-lyase
Class: Lyases > Carbon-oxygen lyases > Hydro-lyases

Reactions measured:
- 1,2-Propanediol <-> H2O + Propanal
- Glycol <-> H2O + Acetaldehyde